Reaction: a ring-opened 7-methylguanine in DNA (CHEBI:137936) => 2,6-diamino-4-hydroxy-5-(N-methylformamido)pyrimidine (CHEBI:28643) + DNA without the base (CHEBI:137219)

Catalytic residues:
- Pro2 (Pro1 in PDB 1k82 chain A, CATH 3.20.190.10), N-term: covalently attached, electron pair donor, nucleophile, proton donor
- Glu3 (Glu2 in PDB 1k82 chain A, CATH 3.20.190.10): proton acceptor, proton donor

Mechanism proposal 1 (rating 3 of 3): Bifunctional DNA glycosylases differ from monofunctional glycosylases in that they form a characteristic covalent Schiff base-like intermediate. Deoxyribose sugar protonation by Glu2 enables Pro1 to nucleophilically attack the oxidised base, opening up the ribose ring. The resulting intermediate undergoes deprotonation twice and subsequent reprotonation which facilitates the cleavage of the N-glycosydic bond, excising the oxidised base. The resultant Schiff base-like species then enters the enzyme's AP lyase catalytic mechanism where it undergoes beta and delta elimination. The mechanism described here is base independent, where both 8-oxoguanine and FapydG have been shown to excise via the same mechanism. Other residues of the enzyme will determine the exact specificity prior to catalytic initiation. For this reason, between the two proposed mechanisms this is favoured as it supports the idea Fpg has a wide substrate specificity.
Step 1. Glu2 protonates the deoxyribose ring, facilitating nucleophilic attack by Pro1 and the opening of the deoxyribose ring.
Step 2. Glu2 reorientates itself and deprotonates Pro1.
Step 3. The nitrogen of the oxidised base is protonated by the hydroxyl group on the open ring deoxyribose which itself then abstracts a proton from Glu2. This facilitates N-glycosydic bond cleavage resulting in the formation of an excised base and Schiff base- like covalent intermediate.
Chemical components: elimination (not covered by the Ingold mechanisms), enzyme-substrate complex formation, overall product formed, bimolecular nucleophilic substitution, intermediate collapse, overall reactant used, intermediate formation, proton transfer
References: (PMID:25065673); (PMID:12065399); (PMID:26013033); doi:/10.1016/j.mrrev.2017.02.001; (PMID:11912217)

Mechanism proposal 2 (rating 3 of 3): Deoxyribose ring protonation and subsequent nucleophilic attack of Pro1 results in the opening of the deoxyribose ring. Multiple protonation events between the residues, substrate and a water molecule cause the cleavage of the N-glycosidic bond between the sugar and base to leave a Schiff base-like intermediate and 8-oxoguanine. The mechanism described here is specific to 8-oxoguanine, unlike the alternative mechanism proposal where 8-oxoguanine can be excised in a similar fashion to FapydG.
Step 1. Glu2 protonates the ribose ring and Pro1 nucleophilically attacks C1, opening up the deoxyribose ring.
Step 2. Proton relay from the Pro1 to the 8-oxoguanine in the same intermediate via a water molecule.
Step 3. Proton relay within the intermediate resulting in the protonation of Glu2.
Step 4. Protonation of N in 8-oxoguanine by the open ribose ring results in the cleavage of the N-glycosidic bond. The deprotonated open deoxyribose can abstract a proton from Glu2. This results in the formation of an excised oxidised base and a Schiff base-like intermediate which is then subject to AP lyase enzymatic activity.
Chemical components: elimination (not covered by the Ingold mechanisms), enzyme-substrate complex formation, overall product formed, bimolecular nucleophilic substitution, proton relay, intermediate collapse, heterolysis, overall reactant used, intermediate formation, proton transfer
References: (PMID:29578340); (PMID:25065673); (PMID:12065399)

The enzyme is DNA-formamidopyrimidine glycosylase (EC 3.2.2.23), M-CSA entry 659. Reference protein: mutM (P05523) of Escherichia coli (strain K12).
Formamidopyrimidine-DNA glycosylase, otherwise known as Fpg or MutM, is a bifunctional base excision repair enzyme - it has both DNA glycosylase and AP lyase activities and is involved in removal of oxidised bases including 2,6-diamino-4-hydroxy- 5-formamidopyrimidine (FapydG) and 8-oxoguanine from oxidatively-damaged DNA in initiation of the base excision repair pathway.
